12 reactions in ModelSEED biochemistry, ordered through shared intermediates.

1. UDPglucose:isovitexin 2''-O-beta-D-glucosyltransferase (rxn02616): UDP-glucose + Isovitexin <=> UDP + H+ + Isovitexin 2''-O-beta-D-glucoside. EC 2.4.1.106; dG'0 -1.4 +/- 0.6 kcal/mol (eQuilibrator)
2. unnamed reaction (rxn44799): Isovitexin 2''-O-beta-D-glucoside + UDP-D-galactopyranose => UDP + 2 H+ + isovitexin 2''-O-beta-D-glucosyl 7-O-galactoside
3. UDP-glucose:isovitexin  2''-O-beta-D-glucosyltransferase (rxn19953): Isovitexin + UDP-GLUCOSE <=> UDP + H+ + Isovitexin 2''-O-beta-D-glucoside. EC 2.4.1.106; dG'0 -2.1 +/- 0.5 kcal/mol (eQuilibrator)
4. 2.4.2.- (rxn25781): UDP-xylose + Isovitexin => UDP + 2 H+ + isovitexin-7-O-xyloside
5. isovitexin 7-O-xyloside 2''-o-arabinosyltransferase (rxn45426): isovitexin-7-O-xyloside + UDP-L-ARABINOSE <=> UDP + H+ + isovitexin 7-O-xylosyl 2''-O-arabinoside. dG'0 -1.5 +/- 0.5 kcal/mol (eQuilibrator)
6. RXN-9715.c (rxn25782): Isovitexin + UDP-GLUCOSE => UDP + 2 H+ + Saponarin
7. RXN-9716.c (rxn25784): UDP-L-rhamnose + Saponarin <=> UDP + H+ + isovitexin-7-O-beta-D-glucopyrano-2''O-rhamnoside. dG'0 -2.1 +/- 0.5 kcal/mol (eQuilibrator)
8. RXN-9717.c (rxn25785): Isovitexin + UDP-L-rhamnose => UDP + 3 H+ + isovitexin 2''-O-rhamnoside
9. RXN-9715.c.metaexp.CPD-12575 (rxn37429): UDP-glucose + Isovitexin => UDP + 2 H+ + Saponarin
10. unnamed reaction (rxn46110): Isovitexin + UDP-D-galactopyranose => UDP + 2 H+ + isovitexin 7-O-galactoside
11. isovitexin 2''-O-arabinosyltransferase (rxn47204): Isovitexin + UDP-L-ARABINOSE => UDP + 3 H+ + isovitexin 2''-O-arabinoside
12. vitexin 2,,-O-arabinoside 7-O-galactosyltransferase (rxn44290): UDP-D-galactopyranose + isovitexin 2''-O-arabinoside <=> UDP + isovitexin 2''-O-arabinosyl 7-O-galactoside

These steps belong to the MetaCyc pathway isovitexin glycosides biosynthesis.
Classes: Flavone Biosynthesis; Flavonoid Biosynthesis; Phenylpropanoid Derivative Biosynthesis; Secondary Metabolite Biosynthesis